Pathway figure: The insulin paradox: aging, proteotoxicity and neurodegeneration
Paper: The insulin paradox: aging, proteotoxicity and neurodegeneration. Ehud Cohen, et al. Nat Rev Neurosci. ;9(10):759-767. PMC2692886, F2

Caption: Serial digestion of amyloid precursor protein (APP) releases aggregation-prone amyloid-β (Aβ) peptides, which spontaneously form small toxic oligomers. Heat-shock factor 1 (HSF-1)-regulated disaggregation machinery disrupts the Aβ aggregates and prepares them for degradation. When the disaggregation pathway is overtaxed, a DAF-16-regulated active aggregation activity creates high-molecular-mass aggregates of lower toxicity that might subsequently be secreted from the cell. If they are not secreted, the high-molecular-mass aggregates undergo slow disaggregation and subsequent degradation. The insulin/insulin-like growth factor 1 signalling (IIS) pathway compromises the activity of both protective mechanisms in an age-dependent manner by negatively regulating HSF-1 and DAF-16.
